UDP-N-acetyl-alpha-D-glucosamine biosynthesis in Staphylococcus aureus (strain MSSA476)

Class: Nucleotide-sugar biosynthesis

Sub-pathway: N-acetyl-alpha-D-glucosamine 1-phosphate from alpha-D-glucosamine 6-phosphate (route II)
Step 2 of 2: Bifunctional protein GlmU, gene glmU (SAS0456), UniProt Q6GBY9, EC 2.7.7.23, 2.3.1.157
  alpha-D-glucosamine 1-phosphate + acetyl-CoA = N-acetyl-alpha-D-glucosamine 1-phosphate + CoA + H(+) [RHEA:13725]
  N-acetyl-alpha-D-glucosamine 1-phosphate + UTP + H(+) = UDP-N-acetyl-alpha-D-glucosamine + diphosphate [RHEA:13509]
  Cofactors: Mg(2+)
  Location: Cytoplasm
  Function: Catalyzes the last two sequential reactions in the de novo biosynthetic pathway for UDP-N-acetylglucosamine (UDP-GlcNAc). The C-terminal domain catalyzes the transfer of acetyl group from acetyl coenzyme A to glucosamine-1-phosphate (GlcN-1-P) to produce N-acetylglucosamine-1-phosphate (GlcNAc-1-P), which is converted into UDP-GlcNAc by the transfer of uridine 5-monophosphate (from uridine 5-triphosphate), a reaction catalyzed by the N-terminal domain.
  Evidence for the pathway: by sequence model

Sub-pathway: UDP-N-acetyl-alpha-D-glucosamine from N-acetyl-alpha-D-glucosamine 1-phosphate
Step 1 of 1: Bifunctional protein GlmU, gene glmU (SAS0456), UniProt Q6GBY9, EC 2.7.7.23, 2.3.1.157
  alpha-D-glucosamine 1-phosphate + acetyl-CoA = N-acetyl-alpha-D-glucosamine 1-phosphate + CoA + H(+) [RHEA:13725]
  N-acetyl-alpha-D-glucosamine 1-phosphate + UTP + H(+) = UDP-N-acetyl-alpha-D-glucosamine + diphosphate [RHEA:13509]
  Cofactors: Mg(2+)
  Location: Cytoplasm
  Evidence for the pathway: by sequence model
